MNXR152182: L amino acid ligase gly phe

Reaction: glycine + ATP + L-phenylalanine = ADP + Gly Phe + phosphate
Not balanced or not checked.

The same reaction in each source database:
- BiGG LAAL24 (L amino acid ligase gly phe): ADP C10H12N5O10P2 + H+ + Phosphate + Gly Phe C11H14N2O3 = ATP C10H12N5O13P3 + Glycine + L-Phenylalanine
